Glycogen metabolism in Homo sapiens (Human)

Class: Glycan biosynthesis

Member: Phosphorylase b kinase regulatory subunit alpha, skeletal muscle isoform, gene PHKA1, UniProt P46020
  Regulation: By phosphorylation of various serine residues. Allosteric regulation by calcium.
  Location: Cell membrane; Lipid-anchor; Cytoplasmic side
  Function: Phosphorylase b kinase catalyzes the phosphorylation of serine in certain substrates, including troponin I. The alpha chain may bind calmodulin.
Member: Phosphorylase b kinase regulatory subunit alpha, liver isoform, gene PHKA2, UniProt P46019
  Regulation: By phosphorylation of various serine residues and by calcium.
  Location: Cell membrane; Lipid-anchor; Cytoplasmic side
  Function: Phosphorylase b kinase catalyzes the phosphorylation of serine in certain substrates, including troponin I. The alpha chain may bind calmodulin.
Member: Phosphorylase b kinase regulatory subunit beta, gene PHKB, UniProt Q93100
  Regulation: By phosphorylation of various serine residues.
  Location: Cell membrane; Lipid-anchor; Cytoplasmic side
  Function: Phosphorylase b kinase catalyzes the phosphorylation of serine in certain substrates, including troponin I. The beta chain acts as a regulatory unit and modulates the activity of the holoenzyme in response to phosphorylation.
